Operon: pgpB
Organism: Escherichia coli K-12 MG1655
Source: RegulonDB 14.5
Location: 1339330-1340094, forward strand
Promoter sequences: the transcription start is the capital letter

Genes in order:
1. pgpB (b1278): phosphatidylglycerophosphatase B

Transcription units:
- pgpB, from promoter pgpBp (sigma70), start -21 from pgpB, sequence cggaatggcacaaatctgtcaatttttcctggaactggcgttttcagttatgattgtgggActtatcaaaaaggagaggcc. Weak evidence.
